Pathway figure: Regulation network by ACS on the innate and adaptive immune systems of young rabbits
Paper: Dietary supplement of Acanthopanax senticosus decoction formula improves immune response via intestine flora of rabbits. Jing Nie, et al. Front Microbiol. 2025;16(NA). PMC11913833, F10
Text mining of the figure suggests these Homo sapiens genes: TLR2, TLR4, NOD2, NOD1, NLRP3, APC, CD4

Caption: The regulation network by ACS on the innate and adaptive immune systems of young rabbits. The related six immune signaling were listed as numbers ①: Toll and lmd signaling pathway, ②: NOD-like receptor signaling, ③: FcγR-mediated phagocytosis, ④: Antigen processing and presentation, ⑤: Th17 cell differentiation, ⑥: IL-17 signaling pathway, NOD, NOD-like receptor signaling; APC, Antigen-presenting cell; PAMP, pathogen-associated molecular pattern; LPS, Lipopolysaccharide; PGN, peptidoglycan
